LOXL3: pathway-derived functional interactions
Reactome functional interaction network. Organism: Homo sapiens.

LOXL3 is acted on by [expression control] EP300.